orf1ab
SARSCoV1, PhosphoSitePlus regulatory sites

Protein type: EC 3.4.22.-
UniProt: NP_828863

Modified sites with a known effect (2):
- K61 ubiquitylation: ACAMLLVkHKHAFLC | function: molecular association, regulation; intracellular localization | protein binding: TAK1 (induced); IKKG (induced) | note: Accessory protein 7a and | nsp6-pp1a-pp1ab  ubiquitiylation are required for the recruitment of NEMO and TAK1 to ORF7a and required for NF-kB activation. | PMID 35856559
- K100 ubiquitylation: TSNPKTPkYKFVRIQ | function: protein degradation | note: Depletion of ZBTB25 increases beta-coronavirus infectivity in vitro | PMID 37890782
